Organism: Aquifex aeolicus (strain VF5)

Sub-pathway: XMP from IMP
Step 1 of 1: Inosine-5'-monophosphate dehydrogenase, gene guaB (aq_2023), UniProt O67820, EC 1.1.1.205
  IMP + NAD(+) + H2O = XMP + NADH + H(+) [RHEA:11708]
  Cofactors: K(+)
  Regulation: Mycophenolic acid (MPA) is a non-competitive inhibitor that prevents formation of the closed enzyme conformation by binding to the same site as the amobile flap. In contrast, mizoribine monophosphate (MZP) is a competitive inhibitor that induces the closed conformation. MPA is a potent inhibitor of mammalian IMPDHs but a poor inhibitor of the bacterial enzymes. MZP is a more potent inhibitor of bacterial IMPDH.
  Function: Catalyzes the conversion of inosine 5'-phosphate (IMP) to xanthosine 5'-phosphate (XMP), the first committed and rate-limiting step in the de novo synthesis of guanine nucleotides, and therefore plays an important role in the regulation of cell growth.
  Evidence for the pathway: by sequence model

Pathway: XMP biosynthesis via de novo pathway (purine metabolism) in Aquifex aeolicus (strain VF5).
